hypericin biosynthesis

Organisms with evidence: Hypericum perforatum
Source: PlantCyc 17.0

Reactions in order:
1. emodin + emodin anthrone + H+ => emodin dianthrone + H2O (EC 4.2.1; RXN-14896)
   no enzyme is linked to this step in the database
2. emodin dianthrone + dioxygen + a reduced two electron carrier => protohypericin + H2O + an oxidized electron carrier + H+ (EC 1.10.3; RXN-9072)
   enzyme: phenolic oxidative coupling protein [Hypericum perforatum], encoded by Hyp-1; evidence: PMID 12799379. Note: A cDNA clone was isolated from H perforatum cell cultures using a red-color-based colony screening method. The cDNA was recombinantly expressed in E.coli and the molecular weight of the recombinant protein was determined at 17.8 kDa. The native protein was also purified from the roots of cell cultured H. perfortaum plants. Both native and recombinant protein was shown to catalyze the conversion of precursor emodin to hypericin. This protein showed 45.1% homology to Bet.v.1 class of allergens.
3. protohypericin + dioxygen + a reduced two electron carrier => hypericin + H2O + an oxidized electron carrier (EC 1.10.3; RXN-9073)
   enzyme: phenolic oxidative coupling protein [Hypericum perforatum], encoded by Hyp-1; evidence: PMID 12799379. Note: A cDNA clone was isolated from H perforatum cell cultures using a red-color-based colony screening method. The cDNA was recombinantly expressed in E.coli and the molecular weight of the recombinant protein was determined at 17.8 kDa. The native protein was also purified from the roots of cell cultured H. perfortaum plants. Both native and recombinant protein was shown to catalyze the conversion of precursor emodin to hypericin. This protein showed 45.1% homology to Bet.v.1 class of allergens.

Genes (1): Hyp-1

Identifier: PWY-5780
Pathway class: Quinone Secondary Metabolite Biosynthesis
References: PMID 12799379, 9865736, 11597574, 15979315

Summary:
Hypericin is a napthodianthrone isolated from Hypericum perforatum (St John's Wort) a medicinal herb. It occurs as a red dye and form hypercinate salts with sodium and potassium. Hypericum perforatum is known to cause photo sensitivity. The mechanism of hypericin action is explained by its ability to absorb in the UV and visible range along with the production of singlet oxygen, indicative of hypericin being an effective phototoxic agent in the eye capable of damaging both the lens and retina. Hypericin is a natural photosensitizer with numerous biological activities that are enhanced upon exposure to light. It is a potent antiretroviral agent and also known to induce photogenerated intracellular drop in pH. This property makes hypericin a prime candidate for clinical application in the treatment of human glioma tumors [PMID 9865736]. Remarkably hypericin shows homology to Bet.v.1 class allergens [PMID 12799379]. Hypericin is reported to interact with DNA in vitro and in intact cells and in an DNA unwinding assay it created a torsional strain on the DNA that did not allow the topoisomerase II DNA binding activity. Further, hypericin was several folds more potent than topo II poisons and brought about complete antagonism of drug-stabilized cleavage complexes [PMID 11597574]. Hypericin biosynthesis occurs in the polyketide pathway and little is known about the genes involved except that the precursor molecule is emodin and hypericin is formed by the dimerization of emodin anthrone via phenolic oxidation [PMID 15979315]. Hyp-1 gene has been isolated and shows a direct and specific bioconversion of emodin to hypericin in the dark. This involves a condensation reaction followed by dehydration and sequence of oxidative cyclizations to yield hypericin. It is hypothesized that Hyp-1 catalyzes an initial condensation reaction between emodin and emodin anthrone followed by a dehydration to form emodin dianthrone. Emodin dianthrone may eventually undergo phenolic oxidation to protohypericin, either by photoactivation or by Hyp-1 itself [PMID 12799379].
